Relations of Homo sapiens SCAF4 in Comparative Toxicogenomics Database, through Pathway Commons
Pathway Commons computed the links between genes from records about chemicals. Many just mean that two genes share a chemical or a treatment in the cited papers.

SCAF4 has its expression controlled by NOG [PMID 27188386].
SCAF4 has its state changed by OGA.
SCAF4 is affected by 17beta-estradiol [PMID 31614463]; FR900359 [PMID 37730182]; Mercury [PMID 16823088]; Selenium [PMID 19244175]; Vitamin E [PMID 19244175]; aflatoxin B1 [PMID 27153756]; atrazine [PMID 22378314]; bisphenol A [PMID 33376534]; cadmium atom [PMID 35301059]; cisplatin [PMID 27392435, 27594783]; dicrotophos [PMID 28302478]; dorsomorphin [PMID 27188386]; doxorubicin [PMID 29803840]; enzyme inhibitor [PMID 23301498]; formaldehyde [PMID 20655997]; irinotecan [PMID 18927307]; lead(0) [PMID 19921347]; levonorgestrel [PMID 19074003]; methyl methanesulfonate [PMID 23649840]; methylmercury chloride [PMID 23179753, 28001369]; methylparaben [PMID 31745603]; paracetamol [PMID 21420995]; phenylmercury acetate [PMID 26272509, 27188386]; ribonucleotide; sodium arsenite [PMID 30528433].
SCAF4 is affected by testosterone undecanoate [PMID 19074003]; trichostatin A [PMID 26272509, 27188386]; valproic acid [PMID 17963808, 23179753, 24383497, 25979313, 26272509, 27188386 and 1 more].